Fumarylacetoacetase (gene FAH, UniProt P16930, HMDBP00713, locus 15q25.1); also called Beta-diketonase, FAA, Fumarylacetoacetate hydrolase

Organism: Homo sapiens
EC: 3.7.1.2
Location: Cytoplasmic
General function: Involved in fumarylacetoacetase activity
Domains: DUF1969 (PF09298), FAA_hydrolase (PF01557)

Reactions:
reaction R01364 (experimental data)

Pathways:
Alkaptonuria (SMP00169); Disulfiram Action Pathway (SMP00429); Dopamine beta-hydroxylase deficiency (SMP00498); Hawkinsinuria (SMP00190); L-phenylalanine degradation; Monoamine oxidase-a deficiency (MAO-A) (SMP00533); Phenylalanine and Tyrosine Metabolism (SMP00008); Phenylketonuria (SMP00206); Tyrosine metabolism (map00350); Tyrosine metabolism (map00350); Tyrosinemia Type 2 (or Richner-Hanhart syndrome) (SMP00369); Tyrosinemia Type 3 (TYRO3) (SMP00370); Tyrosinemia Type I (SMP00218); Tyrosinemia, transient, of the newborn (SMP00494)

Associated metabolites:
4-Fumarylacetoacetic acid; Acetoacetic acid; Fumaric acid (PMID 17139284, 17016423, 10592235); Calcium; Magnesium; Water

Gene Ontology:
Biological process: arginine catabolic process; L-phenylalanine catabolic process; tyrosine catabolic process; cellular nitrogen compound metabolic process
Cellular component: cytosol
Function: catalytic activity; hydrolase activity, acting on acid carbon-carbon bonds, in ketonic substances; hydrolase activity, acting on acid carbon-carbon bonds; fumarylacetoacetase activity; hydrolase activity
Molecular function: metal ion binding; fumarylacetoacetase activity
Process: metabolic process; cellular metabolic process; cellular amino acid and derivative metabolic process; cellular amino acid metabolic process; aromatic amino acid family metabolic process

References:
PMID 14702039, PMID 15489334, PMID 1998338, PMID 2336361, PMID 11278491, PMID 9101289, PMID 1401056, PMID 8364576, PMID 8318997, PMID 7942842, PMID 7977370, PMID 8005583, PMID 7757089, PMID 7550234, PMID 8557261, PMID 9633815